Pathway figure: Bioactivities of stem cells cultured on fish-derived biomaterials
Paper: Fish-derived biomaterials for tissue engineering: advances in scaffold fabrication and applications in regenerative medicine and cancer therapy. Seoyul Jo, et al. Theranostics. 2025;15(12). PMC12068294, F2
Possible Homo sapiens genes, matched automatically to the figure's text: TLR4, GPR18, GPR32

Caption: Bioactivities of stem cells cultured on fish-derived biomaterials. (A) Comparative analysis of mammalian and fish-derived biomaterials, and (B) intercellular pathways activated by fish-derived biomaterials that stimulate cellular responses, such as antimicrobial activity, extracellular matrix (ECM) remodeling, angiogenesis, and anti-inflammatory effects
